Prmt6 (MGI:MGI:2139971)
GO-CAM causal activity model. Organism: Mus musculus.

Annotated activities:
- Prmt6 has chromatin binding [direct assay: PMID 22904064]
- Prmt6 has histone H3R2 methyltransferase activity [mutant phenotype: PMID 22904064]
- Prmt6 acts causally upstream of or within regulation of signal transduction by p53 class mediator [mutant phenotype: PMID 22904064]
- Prmt6 acts causally upstream of or within negative regulation of transcription by RNA polymerase II [mutant phenotype: PMID 22904064]
- Prmt6 acts causally upstream of or within cellular senescence [mutant phenotype: PMID 22904064]
- Prmt6 has protein-arginine N-methyltransferase activity [direct assay: PMID 18495660]